Cell and non-cell autonomous dysfunctions during ALS progression
Non-cell autonomous autophagy in amyotrophic lateral sclerosis: A new promising target?. Francesca Rosso, et al. Neurobiol Dis. 2026 Jan;218(NA). PMC12856966, F2

In the degenerating CNS, ubiquitinated, SQSTM1/p62-positive misfolded protein aggregates have been observed, resulting from different gene mutations associated with ALS. These aggregates are found not only in neurons but also in glial cell, including microglia, astrocytes, and oligodendrocytes. To date, in ALS, impaired autophagic flux and reduced protein clearance have been strictly associated with MNs. In the case of microglia, studies have shown an increase in autophagy accompanied by a decrease in phagocytosis. Moreover, the presence of different gene mutations favours the activation of microglia, leading to elevated secretion of proinflammatory cytokines into the extracellular space. This inflammatory environment induces a reactive state in astrocytes, characterised by the overactivation of the IGF-mTOR pathway, which results in decreased autophagic flux. At the same time, reactive astrocytes show reduced support for neurons and an increased release of toxic molecules and inflammatory cytokines, all of which negatively impact MN viability. Altough only mild autophagic defects have been observed in oligodendrocytes, the presence of ALS-related mutations adversely impacts their functions, leading to reduced trophic support and myelination of MN axons, contributing to neuronal degeneration. Created in BioRender. Magdalena, R. (2026) https://BioRender.com/pn52mxd

Possible Mus musculus genes, matched automatically to the figure's text: Il1, Tnf, Il6, mn
